Fructus Mume Pills Underlying Their Protective Effects in Rats with Acetic Acid-Inducedulcerative Colitis via the Regulation of Inflammatory Cytokines and the VEGF-PI3K/Akt-eNOS Signaling Pathway
Mechanism of Fructus Mume Pills Underlying Their Protective Effects in Rats with Acetic Acid-Inducedulcerative Colitis via the Regulation of Inflammatory Cytokines and the VEGF-PI3K/Akt-eNOS Signaling Pathway. Zongying Xu, et al. Evid Based Complement Alternat Med. 2022;2022:4621131. PMC9129976, F3

Herb-compound-target network for FMP. The FMP herb-compound-target network contained 10 herbs, 108 compounds, and 139 targets. The herbs are depicted as pink squares. The purple rectangle shapes represent compounds. The yellow triangle shapes represent FMP targets. The lines represent the relationship between the compounds and target nodes.

Candidate Homo sapiens genes, from OCR of the figure and alias matching: AR, MPO, MMP2, MPG, ESR2, ABCC1, CYP2D6, PYGL, DAPK1, EGFR, CCNB2, CAT, MCL1, SRC, SHBG, PIK3CG, TOP2A, PTGS2, GPR35, MYLK, PTGS1, FABP3, RORC, CTSD, CYP19A1, PTK2, PRKCE, ESRRA, SYK, FABP4, CBR1, F2, CA13, CA14, AURKB, AHR, TNKS2, MMP13, KDR, BACE1, ALOX12, CA12, BCHE, INSR, PTPRS, ALK, APP, MAPT, AXL, PPARD, UBA2, NR1H3, NEK2, BRD2
